Pathway: 3-deoxy-D-manno-octulosonate biosynthesis
Organism: Brucella melitensis biotype 2 (strain ATCC 23457)

Class: Carbohydrate biosynthesis

Sub-pathway: 3-deoxy-D-manno-octulosonate from D-ribulose 5-phosphate
Step 2 of 3: 2-dehydro-3-deoxyphosphooctonate aldolase, gene kdsA (BMEA_A1178), UniProt C0RJA4, EC 2.5.1.55
  D-arabinose 5-phosphate + phosphoenolpyruvate + H2O = 3-deoxy-alpha-D-manno-2-octulosonate-8-phosphate + phosphate [RHEA:14053]
  Location: Cytoplasm
  Evidence for the pathway: by sequence model
